Regulon: gltR regulon
Species: Bacillus subtilis 168
Database: SubtiWiki
Description: transcriptional regulator (LysR family)
Regulator gene: transcriptional regulator (LysR family)
Function: unknown
Locus: BSU_26670

Repressed targets (1):
- gltR (BSU_26670), transcriptional regulator (LysR family): negative autoregulation
